MNXR176076: RXN-11540.c

Reaction: a reduced two electron carrier + O2 + castasterone = 26-hydroxycastasterone + Acceptor + H2O
Not balanced or not checked.
Compounds:
- a reduced two electron carrier (MNXM36; metacycM:Donor-H2), H4*, charge 0, SMILES [H][*]([H])([H])[H]
- O2 (MNXM735438; chebi:15379), O2, charge 0, SMILES O=O
- castasterone (MNXM736443; chebi:23051), C28H48O5, charge 0, SMILES CC(C)[C@H](C)[C@@H](O)[C@H](O)[C@@H](C)[C@H]1CC[C@H]2[C@@H]3CC(=O)[C@H]4C[C@H](O)[C@H](O)C[C@]4(C)[C@H]3CC[C@]12C
- 26-hydroxycastasterone (MNXM741802; metacycM:CPD-12500), C28H48O6, charge 0, SMILES CC(CO)[C@H](C)[C@@H](O)[C@H](O)[C@@H](C)C1CCC2C3CC(=O)[C@H]4C[C@H](O)[C@H](O)C[C@]4(C)C3CC[C@@]21C
- Acceptor (MNXM8975; keggC:C00028)
- H2O (WATER; mnx:WATER), H2O, charge 0, SMILES [H]O[H]

The same reaction in each source database:
- ModelSEED rxn21921 (RXN-11540.c): O2 + Castasterone + Donor-H2 = H2O + 26-Hydroxycastasterone + Acceptor
